A drug group

Class
Analgesic
DG01586  Opioid receptor antagonist
Gastrointestinal agent
DG01770  Laxative
Metabolizing enzyme substrate
DG01633  CYP3A/CYP3A4 substrate

This drug group is Naloxegol.
KEGG drug group DG00078

Members
D10479  Naloxegol (USAN/INN)
D10375  Naloxegol oxalate (USAN)  <US>

Comment
ATC code: A06AH03
